ITM2A (Homo sapiens): relations recorded in Comparative Toxicogenomics Database
Gene-to-gene relations here were derived automatically, often by joining two papers through a shared chemical. They need not mean that one gene acts on the other.

ITM2A has its expression controlled by INS [PMID 28628672]; NOG [PMID 27188386].
ITM2A is affected by 17beta-estradiol [PMID 17404688]; 3-Nitrobenzanthrone [PMID 34036453]; 3-isobutyl-1-methyl-7H-xanthine [PMID 28628672]; Arsenic Trioxide [PMID 15725085, 15894607, 26705709]; CGP 52608 [PMID 28238834]; Lactic Acid [PMID 30851411]; aflatoxin B1 [PMID 27153756]; aldehyde [PMID 25014914]; all-trans-retinoic acid [PMID 15894607, 21934132]; belinostat [PMID 26272509]; benzo[a]pyrene [PMID 19770486, 27901495, 32234424]; bexarotene [PMID 17178900]; bis(2-ethylhexyl) phthalate [PMID 28085963, 28412506, 31163220]; bisphenol A [PMID 28628672]; butanal [PMID 26079696]; cisplatin [PMID 27594783]; dexamethasone [PMID 28628672]; diclofenac [PMID 17379860]; dioxygen [PMID 26516004]; dorsomorphin [PMID 27188386]; doxorubicin [PMID 25529476]; entinostat [PMID 26272509, 27188386]; ethyl methanesulfonate [PMID 23649840]; formaldehyde [PMID 23649840]; indometacin [PMID 28628672].
ITM2A is affected by mercury dibromide [PMID 26272509, 27188386]; methotrexate [PMID 17379860]; methyl methanesulfonate [PMID 23649840]; methylmercury chloride [PMID 23179753, 27188386, 28001369]; nickel atom [PMID 25583101]; panobinostat [PMID 27188386]; paracetamol [PMID 25458485]; pentanal [PMID 26079696]; phenylmercury acetate [PMID 26272509, 27188386]; potassium chromate [PMID 22714537]; progesterone [PMID 17404688]; propanal [PMID 26079696]; silicon dioxide [PMID 23806026, 25895662]; sunitinib [PMID 31533062]; trichostatin A [PMID 24935251, 27188386]; valproic acid [PMID 23179753, 24383497, 24896083, 24935251, 25979313, 26272509 and 2 more]; vorinostat [PMID 27188386].
ITM2A is in a complex with RORA.